Organism: Staphylococcus aureus (strain NCTC 8325 / PS 47)

Sub-pathway: (S)-dihydroorotate from bicarbonate
Step 1 of 3: Carbamoyl phosphate synthase large chain, gene carB (SAOUHSC_01170), UniProt Q2FZ72, EC 6.3.4.16, 6.3.5.5
  hydrogencarbonate + L-glutamine + 2 ATP + H2O = carbamoyl phosphate + L-glutamate + 2 ADP + phosphate + 2 H(+) [RHEA:18633]
  hydrogencarbonate + NH4(+) + 2 ATP = carbamoyl phosphate + 2 ADP + phosphate + 2 H(+) [RHEA:18029]
  Cofactors: Mg(2+), Mn(2+)
  Evidence for the pathway: by sequence model
Step 2 of 3: Aspartate carbamoyltransferase catalytic subunit, gene pyrB (SAOUHSC_01166), UniProt Q2FZ75, EC 2.1.3.2
  carbamoyl phosphate + L-aspartate = N-carbamoyl-L-aspartate + phosphate + H(+) [RHEA:20013]
  Evidence for the pathway: by sequence model

Sub-pathway: UMP from orotate
Step 2 of 2: Orotidine 5'-phosphate decarboxylase, gene pyrF (SAOUHSC_01171), UniProt Q2FZ71, EC 4.1.1.23
  orotidine 5'-phosphate + H(+) = UMP + CO2 [RHEA:11596]
  Evidence for the pathway: by sequence model

Pathway: UMP biosynthesis via de novo pathway (pyrimidine metabolism) in Staphylococcus aureus (strain NCTC 8325 / PS 47).
